isoamyl salicylate
Homo sapiens, Comparative Toxicogenomics Database, MeSH C010203

Isoamyl salicylate results in decreased activity of protein:
- HSD3B1 (PMID 39159849)
